A compound

Properties
Formula: C58H84CoN16O11
Exact mass: 1239.5837
Mol weight: 1240.32

Reactions
this compound + ATP <=> Adenosyl cobinamide phosphate + ADP (R05221, EC 2.7.1.156)
Adenosyl cobyrinate hexaamide + (R)-1-Aminopropan-2-ol <=> this compound + H2O (R05226, EC 3.5.1.90)
this compound + GTP <=> Adenosyl cobinamide phosphate + GDP (R06558, EC 2.7.1.156)
ATP + Cobinamide <=> Triphosphate + this compound (R07268, EC 2.5.1.17)
ATP + Adenosyl cobyrinate hexaamide + (R)-1-Aminopropan-2-ol <=> ADP + Orthophosphate + this compound (R07302, EC 6.3.1.10)

Pathways
Porphyrin metabolism (map00860)
Metabolic pathways (map01100)
Biosynthesis of cofactors (map01240)

Modules
Cobalamin biosynthesis, cobyrinate a,c-diamide => cobalamin (M00122)

Name of this compound: Adenosyl cobinamide
KEGG compound C06508
Also called: Adenosylcobinamide

Cross-references
PubChem: 8739
ChEBI: 2480
